Reactions with no subsystem in Methanosarcina barkeri (part 2 of 3)
Subsystem of Feist2006_methanogenesis_OptiPyruvate (BioModels MODEL5662425708), a genome-scale metabolic model of Methanosarcina barkeri. It holds 602 reactions.

reaction | equation | compartment | EC | gene rule | PMID
beta-lysine acetyltransferase | 3S -3 6-Diaminohexanoate + Acetyl-CoA -> Coenzyme A + H+ + N-epsilon-acetyl-beta-lysine | cytosol | - | - | -
alpha-ketosubmerate:CoA ligase | 2-oxooctanedioic acid + Acetyl-CoA + H2O -> R -Glycerate + Pimeloyl-CoA | cytosol | - | - | -
8-amino-7-oxononanoate synthase | L-Alanine + H+ + Pimeloyl-CoA <-> 8-Amino-7-oxononanoate + CO2 + Coenzyme A | cytosol | 2.3.1.47 | - | -
2-isopropylmalate synthase | 3-Methyl-2-oxobutanoate + Acetyl-CoA + H2O -> 3-Carboxy-3-hydroxy-4-methylpentanoate + Coenzyme A + H+ | cytosol | 2.3.3.13 | - | -
2-isopropylmalate hydratase | 2-Isopropylmaleate + H2O <-> 3-Carboxy-3-hydroxy-4-methylpentanoate | cytosol | 4.2.1.33 | - | -
homoserine O-trans-acetylase | Acetyl-CoA + L-Homoserine <-> O-Acetyl-L-homoserine + Coenzyme A | cytosol | 2.3.1.31 | - | -
O-acetylhomoserine thiol -lyase | O-Acetyl-L-homoserine + Hydrogen sulfide -> Acetate + H+ + L-Homocysteine | cytosol | 2.5.1.49 | - | -
homocitrate synthase | Acetyl-CoA + 2-Oxoglutarate + H2O -> Coenzyme A + H+ + 2-Hydroxybutane-1 2 4-tricarboxylate | cytosol | - | - | -
alpha-ketopimelate:CoA ligase | Acetyl-CoA + H2O + 2-oxoheptanedioic acid -> R - homo 3citrate + Coenzyme A + H+ | cytosol | - | - | -
R - homo 3citrate dehydratase | R - homo 3citrate <-> H2O + cis- homo 3aconitate | cytosol | 4.2.1.114 | - | -
cis- homo 3aconitate hydrolase | H2O + cis- homo 3aconitate <-> - threo-iso homo 3citrate | cytosol | 4.2.1.114 | - | -
threo-iso homo 3citrate dehydrogenase | Nicotinamide adenine dinucleotide + - threo-iso homo 3citrate -> 2-oxooctanedioic acid + CO2 + Nicotinamide adenine dinucleotide - reduced | cytosol | - | - | -
alpha-ketosubmerate decarboxylase | 2-oxooctanedioic acid + H+ -> 7-oxoheptanoic acid + CO2 | cytosol | - | - | -
7-mercaptoheptanoate synthase | 7-oxoheptanoic acid + L-Cysteine + H+ + Nicotinamide adenine dinucleotide - reduced -> 7-mercaptoheptanoic acid + Nicotinamide adenine dinucleotide + L-Serine | cytosol | - | - | -
7-mercaptoheptanoylthreonine synthase | 7-mercaptoheptanoic acid + ATP + L-Threonine -> 7-mercaptoheptanoylthreonine + ADP + H+ + Phosphate | cytosol | - | - | -
coenzyme b synthatse | 7-mercaptoheptanoylthreonine + ATP -> ADP + coenzyme b + H+ | cytosol | 2.7.1.- | - | -
glycine hydroxymethyltransferase | L-Serine + 5 6 7 8-Tetrahydrofolate -> Glycine + H2O + 5 10-Methylenetetrahydrofolate | cytosol | - | - | -
phosphoribosylglycinamide synthase | ATP + Glycine + 5-Phospho-beta-D-ribosylamine <-> ADP + N1- 5-Phospho-D-ribosyl glycinamide + H+ + Phosphate | cytosol | 6.3.4.13 | - | -
Threonine Aldolase | L-Threonine <-> Acetaldehyde + Glycine | cytosol | - | - | -
alcohol dehydrogenase ethanol NADP | Ethanol + Nicotinamide adenine dinucleotide phosphate <-> Acetaldehyde + H+ + Nicotinamide adenine dinucleotide phosphate - reduced | cytosol | 1.1.1.1, 1.1.1.184, 1.1.1.2 | - | -
aldehyde dehydrogenase acetaldehyde NAD | Acetaldehyde + H2O + Nicotinamide adenine dinucleotide -> Acetate + 2 H+ + Nicotinamide adenine dinucleotide - reduced | cytosol | 1.2.1.3, 1.2.1.5 | - | -
Glycyl-tRNA synthetase | ATP + Glycine + tRNA Gly -> AMP + Glycyl-tRNA Gly + Diphosphate | cytosol | 6.1.1.14 | - | -
3-methyl-2-oxobutanoate hydroxymethyltransferase | 3-Methyl-2-oxobutanoate + H2O + 5 10-Methylenetetrahydrofolate -> 2-Dehydropantoate + 5 6 7 8-Tetrahydrofolate | cytosol | 2.1.2.11 | - | -
2-dehydropantoate 2-reductase | 2-Dehydropantoate + H+ + Nicotinamide adenine dinucleotide phosphate - reduced -> Nicotinamide adenine dinucleotide phosphate + R -Pantoate | cytosol | 1.1.1.169 | - | -
pantothenate synthase | beta-Alanine + ATP + R -Pantoate -> AMP + H+ + R -Pantothenate + Diphosphate | cytosol | 6.3.2.1 | - | -
pantothenate kinase | ATP + R -Pantothenate -> D-4 -Phosphopantothenate + ADP + H+ | cytosol | 2.7.1.33 | - | -
phosphopantothenate-cysteine ligase | D-4 -Phosphopantothenate + CTP + L-Cysteine -> N- R -4-Phosphopantothenoyl -L-cysteine + CMP + H+ + Diphosphate | cytosol | 6.3.2.5 | - | -
phosphopantothenoylcysteine decarboxylase | N- R -4-Phosphopantothenoyl -L-cysteine + H+ -> CO2 + Pantetheine 4 -phosphate | cytosol | 4.1.1.36 | - | -
pantetheine-phosphate adenylyltransferase | ATP + H+ + Pantetheine 4 -phosphate -> Dephospho-CoA + Diphosphate | cytosol | 2.7.7.3 | - | -
dephospho-CoA kinase | ATP + Dephospho-CoA -> ADP + Coenzyme A + H+ | cytosol | 2.7.1.24 | - | -
phosphoribosylaminoimidazolecarboxamide formyltransferase | 10-Formyltetrahydrofolate + 5-Amino-1- 5-Phospho-D-ribosyl imidazole-4-carboxamide <-> 5-Formamido-1- 5-phospho-D-ribosyl imidazole-4-carboxamide + 5 6 7 8-Tetrahydrofolate | cytosol | 2.1.2.3 | - | -
IMP cyclohydrolase | H2O + IMP <-> 5-Formamido-1- 5-phospho-D-ribosyl imidazole-4-carboxamide | cytosol | 2.1.2.3, 3.5.4.10 | - | -
methylenetetrahydrofolate dehydrogenase NAD | 5 10-Methylenetetrahydrofolate + Nicotinamide adenine dinucleotide -> 5 10-Methenyltetrahydrofolate + Nicotinamide adenine dinucleotide - reduced | cytosol | 1.5.1.15 | - | -
methenyltetrahydrofolate cyclohydrolase | H2O + 5 10-Methenyltetrahydrofolate <-> 10-Formyltetrahydrofolate + H+ | cytosol | 1.5.1.15, 3.5.4.9 | - | -
Methionyl-tRNA formyltransferase | 10-Formyltetrahydrofolate + L-Methionyl-tRNA Met -> N-Formylmethionyl-tRNA + H+ + 5 6 7 8-Tetrahydrofolate | cytosol | 2.1.2.9 | - | -
5 10-methylenetetrahydrofolatereductase NADPH | 2 H+ + 5 10-Methylenetetrahydrofolate + Nicotinamide adenine dinucleotide phosphate - reduced -> 5-Methyltetrahydrofolate + Nicotinamide adenine dinucleotide phosphate | cytosol | 1.5.1.20 | - | -
thymidylate synthase | dUMP + 5 10-Methylenetetrahydrofolate -> 7 8-Dihydrofolate + dTMP | cytosol | 2.1.1.45 | - | -
dTMP kinase | ATP + dTMP <-> ADP + dTDP | cytosol | 2.7.4.12, 2.7.4.13, 2.7.4.9 | - | -
nucleoside-diphosphate kinase ATP:dTDP | ATP + dTDP <-> ADP + dTTP | cytosol | 2.7.4.6 | - | -
glucose-1-phosphate thymidylyltransferase | dTTP + D-Glucose 1-phosphate + H+ -> dTDPglucose + Diphosphate | cytosol | 2.7.7.24 | - | -
dTDPglucose 4 6-dehydratase | dTDPglucose -> dTDP-4-dehydro-6-deoxy-D-glucose + H2O | cytosol | 4.2.1.46 | - | -
dTDP-4-dehydrorhamnose 3 5-epimerase | dTDP-4-dehydro-6-deoxy-D-glucose -> dTDP-4-dehydro-6-deoxy-L-mannose | cytosol | 5.1.3.13 | - | -
dTDP-4-dehydrorhamnose reductase | dTDP-4-dehydro-6-deoxy-L-mannose + H+ + Nicotinamide adenine dinucleotide phosphate - reduced -> dTDP-L-rhamnose + Nicotinamide adenine dinucleotide phosphate | cytosol | 1.1.1.133 | - | -
nucleoside-triphosphatase dTTP | dTTP + H2O -> dTDP + H+ + Phosphate | cytosol | 3.6.1.39, 3.6.1.5 | - | -
serine O-acetyltransferase | Acetyl-CoA + L-Serine <-> O-Acetyl-L-serine + Coenzyme A | cytosol | 2.3.1.30 | - | -
tryptophan synthase indoleglycerol phosphate | C - 3-Indolyl -glycerol 3-phosphate + L-Serine -> Glyceraldehyde 3-phosphate + H2O + L-Tryptophan | cytosol | 4.2.1.20 | - | -
fructose-bisphosphate aldolase | D-Fructose 1 6-bisphosphate <-> Dihydroxyacetone phosphate + Glyceraldehyde 3-phosphate | cytosol | 4.1.2.13 | - | -
quinolinate synthase | Dihydroxyacetone phosphate + Iminoaspartate -> 2 H2O + Phosphate + Quinolinate | cytosol | 2.5.1.72 | - | -
L-fuculose 1-phosphate aldolase | L-Fuculose 1-phosphate <-> Dihydroxyacetone phosphate + L-Lactaldehyde | cytosol | 4.1.2.17 | - | -
alkaline phosphatase | Dihydroxyacetone phosphate + H2O -> Dihydroxyacetone + Phosphate | cytosol | 3.1.3, 3.1.3.1, 3.1.3.2 | - | -
triose-phosphate isomerase | Dihydroxyacetone phosphate <-> Glyceraldehyde 3-phosphate | cytosol | 5.3.1.1 | - | -
_transketolase | alpha-D-Ribose 5-phosphate + D-Xylulose 5-phosphate <-> Glyceraldehyde 3-phosphate + Sedoheptulose 7-phosphate | cytosol | 2.2.1.1 | - | -
_transketolase | D-Erythrose 4-phosphate + D-Xylulose 5-phosphate <-> D-Fructose 6-phosphate + Glyceraldehyde 3-phosphate | cytosol | 2.2.1.1 | - | -
mannose-6-phosphate isomerase | D-Mannose 6-phosphate <-> D-Fructose 6-phosphate | cytosol | 5.3.1.8 | - | -
ADP-specific phosphofructokinase | ADP + D-Fructose 6-phosphate -> AMP + D-Fructose 1 6-bisphosphate + H+ | cytosol | - | - | -
_fructose-bisphosphatase | D-Fructose 1 6-bisphosphate + H2O -> D-Fructose 6-phosphate + Phosphate | cytosol | 3.1.3.11 | - | -
glucose-6-phosphate isomerase | D-Glucose 6-phosphate <-> D-Fructose 6-phosphate | cytosol | 5.3.1.9 | - | -
glutamine-fructose-6-phosphate transaminase | D-Fructose 6-phosphate + L-Glutamine -> D-Glucosamine 6-phosphate + L-Glutamate | cytosol | 2.6.1.16 | - | -
phosphoglucosamine mutase | D-Glucosamine 1-phosphate <-> D-Glucosamine 6-phosphate | cytosol | 5.4.2.10 | - | -
tetrahydromethanopterin glutamate lyase ATP | ATP + L-Glutamate + 5 6 7 8-tetrahydromethanopterin -> ADP + H+ + tetrahydrosarcinapterin + Phosphate | cytosol | - | - | -
formylmethanofuran:H4SPT N-formyltransferase b | formylmethanofuran b + H+ + tetrahydrosarcinapterin <-> formyltetrahydrosarcinapterin + methanofuran b | cytosol | - | - | -
Methenyl-H4SPt cyclohydrolase | formyltetrahydrosarcinapterin + H+ <-> H2O + methenyl-tetrahydrosarcinapterin | cytosol | - | - | -
histidinol-phosphate transaminase | L-Glutamate + 3- Imidazol-4-yl -2-oxopropyl phosphate -> 2-Oxoglutarate + L-Histidinol phosphate | cytosol | 2.6.1.9 | - | -
S -alpha-hydroxyglutarate dehydrogenase | S -2-Hydroxyglutarate + Nicotinamide adenine dinucleotide <-> 2-Oxoglutarate + H+ + Nicotinamide adenine dinucleotide - reduced | cytosol | 1.1.1.272, 1.1.1.399, 1.1.1. | - | -
4-aminobutyrate transaminase | 4-Aminobutanoate + 2-Oxoglutarate -> L-Glutamate + Succinic semialdehyde | cytosol | 2.6.1.19 | - | -
glutamine synthetase | ATP + L-Glutamate + Ammonium -> ADP + L-Glutamine + H+ + Phosphate | cytosol | 6.3.1.2 | - | -
Imidazole-glycerol-3-phosphate synthase | L-Glutamine + 5- 5-phospho-1-deoxyribulos-1-ylamino methylideneamino -1- 5-phosphoribosyl imidazole-4-carboxamide -> 5-Amino-1- 5-Phospho-D-ribosyl imidazole-4-carboxamide + D-erythro-1- Imidazol-4-yl glycerol 3-phosphate + L-Glutamate + H+ | cytosol | 2.4.2.-, 4.1.3.-, 4.3.2. | - | -
imidazoleglycerol-phosphate dehydratase | D-erythro-1- Imidazol-4-yl glycerol 3-phosphate -> H2O + 3- Imidazol-4-yl -2-oxopropyl phosphate | cytosol | 4.2.1.19 | - | -
Glutamate Decarboxylase | L-Glutamate + H+ -> 4-Aminobutanoate + CO2 | cytosol | 4.1.1.15 | - | -
tetrahydromethanopterin glutamate lyase GTP | L-Glutamate + GTP + 5 6 7 8-tetrahydromethanopterin -> GDP + H+ + tetrahydrosarcinapterin + Phosphate | cytosol | - | - | -
phosphoserine transaminase | 3-Phosphohydroxypyruvate + L-Glutamate -> 2-Oxoglutarate + O-Phospho-L-serine | cytosol | 2.6.1.52 | - | -
glutamate dehydrogenase NADP | 2-Oxoglutarate + H+ + Nicotinamide adenine dinucleotide phosphate - reduced + Ammonium -> L-Glutamate + H2O + Nicotinamide adenine dinucleotide phosphate | cytosol | - | - | -
glutamate dehydrogenase NAD | L-Glutamate + H2O + Nicotinamide adenine dinucleotide -> 2-Oxoglutarate + H+ + Nicotinamide adenine dinucleotide - reduced + Ammonium | cytosol | 1.4.1.2, 1.4.1.3, 1.4.1.4 | - | -
valine transaminase | 2-Oxoglutarate + L-Valine <-> 3-Methyl-2-oxobutanoate + L-Glutamate | cytosol | 2.6.1.42, 2.6.1.6 | - | -
tryptophan transaminase | 2-Oxoglutarate + L-Tryptophan <-> L-Glutamate + Indolepyruvate | cytosol | 2.6.1.27 | - | -
acetylornithine transaminase | N2-Acetyl-L-ornithine + 2-Oxoglutarate <-> N-Acetyl-L-glutamate 5-semialdehyde + L-Glutamate | cytosol | 2.6.1.11 | - | -
indolepyruvate ferredoxin oxidoreductase | Coenzyme A + 2 ferredoxin oxidized 2 4Fe-4S + Indolepyruvate <-> CO2 + 2 ferredoxin reduced 2 4Fe-4S + H+ + S-2- indol-3-yl acetyl-CoA | cytosol | - | - | -
pyruvate synthase | 2-Oxobutanoate + Coenzyme A + 2 ferredoxin oxidized 2 4Fe-4S <-> CO2 + 2 ferredoxin reduced 2 4Fe-4S + H+ + Propanoyl-CoA | cytosol | - | - | -
_nitrogenase | 32 ATP + 8 ferredoxin reduced 2 4Fe-4S + 32 H2O + nitrogen -> 32 ADP + 8 ferredoxin oxidized 2 4Fe-4S + 6 H+ + H2 + 2 Ammonium + 32 Phosphate | cytosol | - | - | -
carbon monoxide dehydrogenase / acetyl-CoA synthase 2 | Carbon monoxide + 2 ferredoxin oxidized 2 4Fe-4S + H2O -> CO2 + 2 ferredoxin reduced 2 4Fe-4S + 2 H+ | cytosol | - | - | -
thiosulfate reductase | H2 + Thiosulfate -> Hydrogen sulfide + Sulfite | cytosol | - | - | -
phosphosulfolactate synthase | H+ + Phosphoenolpyruvate + Sulfite -> L-sulfolactyl phosphate | cytosol | - | - | -
2-phosphosulfolactate phosphatase | H2O + L-sulfolactyl phosphate -> Phosphate + L-sulfolactate | cytosol | - | - | -
L-sulfolactate dehydrogenase NAD+ | Nicotinamide adenine dinucleotide + L-sulfolactate -> 3-Sulfopyruvate + H+ + Nicotinamide adenine dinucleotide - reduced | cytosol | 1.1.1.310 | - | -
sulfopyruvate decarboxylase | 3-Sulfopyruvate + H+ -> 2-sulfoacetaldehyde + CO2 | cytosol | 4.1.1.79 | - | -
L-sulfolactate dehydrogenase NAD+ irreversible other direction | 3-Sulfopyruvate + H+ + Nicotinamide adenine dinucleotide - reduced -> Nicotinamide adenine dinucleotide + L-sulfolactate | cytosol | 1.1.1.310 | - | - Closed in the default model.
L-sulfolactate dehydrogenase NADP+ | Nicotinamide adenine dinucleotide phosphate + L-sulfolactate -> 3-Sulfopyruvate + H+ + Nicotinamide adenine dinucleotide phosphate - reduced | cytosol | 1.1.1.272 | - | -
acetate-CoA ligase ADP-forming | ATP + Coenzyme A + Propionate n-C3:0 <-> ADP + Phosphate + Propanoyl-CoA | cytosol | - | - | -
alpha-ketoglutarate:CoA ligase | Acetyl-CoA + 2-Oxoglutarate -> Coenzyme A + H+ + trans-homoaconitate | cytosol | 4.1.3 | - | -
trans-homoaconitate hydrolase | H2O + trans-homoaconitate <-> S-homocitrate | cytosol | - | - | -
S -homocitrate dehydratase | S-homocitrate <-> H2O + cis-homoaconitate | cytosol | - | - | -
cis-homoaconitate hydrolase | H2O + cis-homoaconitate <-> threo-isohomocitrate | cytosol | - | - | -
threo-isohomocitrate dehydrogenase | threo-isohomocitrate + Nicotinamide adenine dinucleotide -> CO2 + Nicotinamide adenine dinucleotide - reduced + 2-oxohexanedioic acid | cytosol | - | - | -
alpha-ketoadipate:CoA ligase | Acetyl-CoA + H2O + 2-oxohexanedioic acid -> R - homo 2citrate + Coenzyme A + H+ | cytosol | - | - | -
R - homo 2citrate dehydratase | R - homo 2citrate <-> cis- homo 2aconitate + H2O | cytosol | 4.2.1.114 | - | -
cis- homo 2aconitate hydrolase | cis- homo 2aconitate + H2O <-> - threo-iso homo 2citrate | cytosol | 4.2.1.114 | - | -
threo-iso homo 2citrate dehydrogenase | Nicotinamide adenine dinucleotide + - threo-iso homo 2citrate -> CO2 + Nicotinamide adenine dinucleotide - reduced + 2-oxoheptanedioic acid | cytosol | - | - | -
phosphoserine phosphatase L-serine | H2O + O-Phospho-L-serine -> Phosphate + L-Serine | cytosol | 3.1.3.3 | - | -
tryptophan synthase indole | Indole + L-Serine -> H2O + L-Tryptophan | cytosol | 4.2.1.122, 4.2.1.20 | - | -
Tryptophanyl-tRNA synthetase | ATP + tRNA Trp + L-Tryptophan -> AMP + Diphosphate + L-Tryptophanyl-tRNA Trp | cytosol | 6.1.1.2 | - | -
Seryl-tRNA synthetase | ATP + L-Serine + tRNA Ser -> AMP + Diphosphate + L-Seryl-tRNA Ser | cytosol | 6.1.1.11 | - | -
Cob II yrinate a c-diamide synthase glutamine-hydrolysing | 2 ATP + Cobyrinate + 2 L-Glutamine + H2O -> 2 ADP + Cob II yrinate a c diamide + 2 L-Glutamate + H+ + Diphosphate | cytosol | - | - | -
cob II yrinic acid a c-diamide reductase | 2 Cob II yrinate a c diamide + Nicotinamide adenine dinucleotide - reduced -> 2 Cob I yrinate a c diamide + H+ + Nicotinamide adenine dinucleotide | cytosol | - | - | -
cob I yrinic acid a c-diamide adenosyltransferase | ATP + Cob I yrinate a c diamide + H+ -> Adenosyl cobyrinate diamide + Inorganic triphosphate | cytosol | 2.5.1.17 | - | -
adenosylcobyric acid synthase glutamine-hydrolysing | Adenosyl cobyrinate diamide + 4 ATP + 4 L-Glutamine + 4 H2O -> adenosyl-cobyric acid + 4 ADP + 4 L-Glutamate + 4 H+ + 4 Phosphate | cytosol | 6.3.5.10 | - | -
adenosylcobinamide-phosphate synthase | adenosyl-cobyric acid + D-1-Aminopropan-2-ol O-phosphate + ATP -> Adenosyl cobinamide phosphate + ADP + H+ + Phosphate | cytosol | 6.3.1.10 | - | -
Adenosyl cobinamide phosphate guanyltransferase | Adenosyl cobinamide phosphate + GTP + H+ -> Adenosine-GDP-cobinamide + Diphosphate | cytosol | 2.7.7.62 | - | -
Adenosylcobalamin 5 -phosphate synthase | Adenosine-GDP-cobinamide + N1- alpha-D-ribosyl -5-hydroxybenzimidazole -> Adenosylcobalamin-HBI + GMP + H+ | cytosol | - | - | -
Cobinamide adenyltransferase | ATP + Cobinamide + H+ <-> Adenosyl cobinamide + Inorganic triphosphate | cytosol | 2.5.1.17 | - | -
Adenosyl cobinamide amidohydrolase | Adenosyl cobinamide + H2O -> adenosyl-cobyric acid + 1-Aminopropan-2-ol | cytosol | 3.5.1.90 | - | -
aminopropanol phosphorylase | 1-Aminopropan-2-ol + ATP -> ADP + D-1-Aminopropan-2-ol O-phosphate + H+ | cytosol | - | - | -
adenylate kinase Inorganic triphosphate | AMP + Inorganic triphosphate <-> ADP + Diphosphate | cytosol | 2.7.4.3 | - | -
glutamine phosphoribosyldiphosphate amidotransferase | L-Glutamine + H2O + 5-Phospho-alpha-D-ribose 1-diphosphate -> L-Glutamate + Diphosphate + 5-Phospho-beta-D-ribosylamine | cytosol | 2.4.2.14 | - | -
asparagine synthase glutamine-hydrolysing | L-Aspartate + ATP + L-Glutamine + H2O -> AMP + L-Asparagine + L-Glutamate + H+ + Diphosphate | cytosol | 6.3.5.4 | - | -
_L-asparaginase | L-Asparagine + H2O -> L-Aspartate + Ammonium | cytosol | 3.5.1.1, 3.5.1.38, 3.5.5.4 | - | -
Aspartyl-tRNA synthetase | L-Aspartate + ATP + tRNA Asp -> AMP + L-Aspartyl-tRNA Asp + Diphosphate | cytosol | 6.1.1.12, 6.1.1.23 | - | -
aspartate carbamoyltransferase | L-Aspartate + Carbamoyl phosphate -> N-Carbamoyl-L-aspartate + H+ + Phosphate | cytosol | 2.1.3.2 | - | -
_dihydroorotase | S -Dihydroorotate + H2O <-> N-Carbamoyl-L-aspartate + H+ | cytosol | 3.5.2.3 | - | -
aspartate 1-decarboxylase | L-Aspartate + H+ -> beta-Alanine + CO2 | cytosol | 4.1.1.11, 4.1.1.15 | - | -
Nalpha- beta-alanyl -L-histidine hydrolase | L-Carnosine + H2O <-> beta-Alanine + L-Histidine | cytosol | - | - | -
Histidyl-tRNA synthetase | ATP + L-Histidine + tRNA His -> AMP + L-Histidyl-tRNA His + Diphosphate | cytosol | 6.1.1.21 | - | -
histidine decarboxylase | H+ + L-Histidine -> CO2 + Histamine | cytosol | 4.1.1.22, 4.1.1.28 | - | -
phosphoribosylaminoimidazolesuccinocarboxamide synthase | 5-amino-1- 5-phospho-D-ribosyl imidazole-4-carboxylate + L-Aspartate + ATP <-> S -2- 5-Amino-1- 5-phospho-D-ribosyl imidazole-4-carboxamido succinate + ADP + H+ + Phosphate | cytosol | - | - | -
adenylosuccinate lyase | S -2- 5-Amino-1- 5-phospho-D-ribosyl imidazole-4-carboxamido succinate -> 5-Amino-1- 5-Phospho-D-ribosyl imidazole-4-carboxamide + Fumarate | cytosol | - | - | -
aspartate kinase irreversible | L-Aspartate + ATP -> 4-Phospho-L-aspartate + ADP | cytosol | - | - | -
aspartate-semialdehyde dehydrogenase irreversible | 4-Phospho-L-aspartate + H+ + Nicotinamide adenine dinucleotide phosphate - reduced -> L-Aspartate 4-semialdehyde + Nicotinamide adenine dinucleotide phosphate + Phosphate | cytosol | - | - | -
homoserine dehydrogenase NADPH | L-Homoserine + Nicotinamide adenine dinucleotide phosphate <-> L-Aspartate 4-semialdehyde + H+ + Nicotinamide adenine dinucleotide phosphate - reduced | cytosol | 1.1.1.3 | - | -
dihydrodipicolinate synthase | L-Aspartate 4-semialdehyde + Pyruvate -> 2 3-Dihydrodipicolinate + H+ + 2 H2O | cytosol | - | - | -
dihydrodipicolinate reductase NADPH | 2 3-Dihydrodipicolinate + H+ + Nicotinamide adenine dinucleotide phosphate - reduced -> Nicotinamide adenine dinucleotide phosphate + 2 3 4 5-Tetrahydrodipicolinate | cytosol | 1.3.1.26 | - | -
diaminopimelate dehydrogenase | 2 H+ + Nicotinamide adenine dinucleotide phosphate - reduced + Ammonium + 2 3 4 5-Tetrahydrodipicolinate -> meso-2 6-Diaminoheptanedioate + Nicotinamide adenine dinucleotide phosphate | cytosol | - | - | -
diaminopimelate decarboxylase | meso-2 6-Diaminoheptanedioate + H+ -> CO2 + L-Lysine | cytosol | 4.1.1.20 | - | -
Lysyl-tRNA synthetase | ATP + L-Lysine + tRNA Lys -> AMP + L-Lysine-tRNA Lys + Diphosphate | cytosol | 6.1.1.6 | - | -
lysine 2 3-aminomutase | L-Lysine <-> 3S -3 6-Diaminohexanoate | cytosol | 5.4.3.2 | - | -
6-deoxy-5-ketomannitol 1-phosphate:L-aspartate semialdehyde ligase | L-Aspartate 4-semialdehyde + 6-deoxy-5-ketomannitol 1-phosphate -> 3 7-dideoxy-D-threo-hepto-2-amino-6-ulosonate + Glyceraldehyde 3-phosphate | cytosol | - | - | -
3 7-dideoxy-D-threo-hepto-2 6-diulosonate synthase | 3 7-dideoxy-D-threo-hepto-2-amino-6-ulosonate + H2O + Nicotinamide adenine dinucleotide -> 3 7-dideoxy-D-threo-hepto-2 6-diulosonate + H+ + Nicotinamide adenine dinucleotide - reduced + Ammonium | cytosol | - | - | -
3-dehydroquinate synthase | 3 7-dideoxy-D-threo-hepto-2 6-diulosonate -> 3-Dehydroquinate | cytosol | - | - | -
3-dehydroquinate dehydratase | 3-Dehydroquinate <-> 3-Dehydroshikimate + H2O | cytosol | - | - | -
shikimate dehydrogenase | 3-Dehydroshikimate + H+ + Nicotinamide adenine dinucleotide phosphate - reduced <-> Nicotinamide adenine dinucleotide phosphate + Shikimate | cytosol | 1.1.1.25, 1.1.1.282 | - | -
shikimate kinase | ATP + Shikimate -> ADP + H+ + Shikimate 5-phosphate | cytosol | 2.7.1.71 | - | -
_transaldolase | Glyceraldehyde 3-phosphate + Sedoheptulose 7-phosphate <-> D-Erythrose 4-phosphate + D-Fructose 6-phosphate | cytosol | 2.2.1.2 | - | -
adenylosuccinate synthase | L-Aspartate + GTP + IMP -> N6- 1 2-Dicarboxyethyl -AMP + GDP + 2 H+ + Phosphate | cytosol | 6.3.4.4 | - | -
adenylosuccinate lyase | N6- 1 2-Dicarboxyethyl -AMP -> AMP + Fumarate | cytosol | - | - | -
CTP synthase glutamine | ATP + L-Glutamine + H2O + UTP -> ADP + CTP + L-Glutamate + 2 H+ + Phosphate | cytosol | 6.3.4.2 | - | -
nucleoside-diphosphate kinase ATP:CDP | ATP + CDP <-> ADP + CTP | cytosol | 2.7.4.6 | - | -
nucleoside-triphosphatase CTP | CTP + H2O -> CDP + H+ + Phosphate | cytosol | 3.6.1.15, 3.6.1.5 | - | -
ribonucleoside-diphosphate reductase CDP | CDP + Reduced thioredoxin -> dCDP + H2O + Oxidized thioredoxin | cytosol | 1.17.4.1 | - | -
nucleoside-diphosphate kinase ATP:dCDP | ATP + dCDP <-> ADP + dCTP | cytosol | 2.7.4.6 | - | -
dCTP deaminase | dCTP + H+ + H2O -> dUTP + Ammonium | cytosol | 3.5.4.13 | - | -
nucleoside-diphosphate kinase ATP:dUDP | ATP + dUDP <-> ADP + dUTP | cytosol | 2.7.4.6 | - | -
nucleoside-triphosphatase dUTP | dUTP + H2O -> dUDP + H+ + Phosphate | cytosol | 3.6.1.15, 3.6.1.39 | - | -
uridylate kinase dUMP | ATP + dUMP <-> ADP + dUDP | cytosol | 2.7.4.13, 2.7.4.4, 2.7.4.9 | - | -
nucleoside-triphosphatase dCTP | dCTP + H2O -> dCDP + H+ + Phosphate | cytosol | 3.6.1.15 | - | -
cytidylate kinase dCMP | ATP + dCMP <-> ADP + dCDP | cytosol | 2.7.4.13, 2.7.4.14, 2.7.4.25 | - | -
thioredoxin reductase NADPH | H+ + Nicotinamide adenine dinucleotide phosphate - reduced + Oxidized thioredoxin -> Nicotinamide adenine dinucleotide phosphate + Reduced thioredoxin | cytosol | 1.6.4.5, 1.8.1.9 | - | -
ribonucleoside-diphosphate reductase ADP | ADP + Reduced thioredoxin -> dADP + H2O + Oxidized thioredoxin | cytosol | 1.17.4.1 | - | -
nucleoside-diphosphate kinase ATP:dADP | ATP + dADP <-> ADP + dATP | cytosol | 2.7.4.6 | - | -
adenylate kinase d form | dAMP + dATP <-> 2 dADP | cytosol | - | - | -
deoxyadenylate kinase | ATP + dAMP <-> ADP + dADP | cytosol | 2.7.4.11, 2.7.4.13, 2.7.4.3 | - | -
nucleoside-triphosphatase dATP | dATP + H2O -> dADP + H+ + Phosphate | cytosol | - | - | -
ribonucleoside-diphosphate reductase GDP | GDP + Reduced thioredoxin -> dGDP + H2O + Oxidized thioredoxin | cytosol | 1.17.4.1 | - | -
nucleoside-diphosphate kinase ATP:dGDP | ATP + dGDP <-> ADP + dGTP | cytosol | 2.7.4.6 | - | -
nucleoside-triphosphatase dGTP | dGTP + H2O -> dGDP + H+ + Phosphate | cytosol | 3.6.1, 3.6.1.15 | - | -
ribonucleoside-diphosphate reductase UDP | Reduced thioredoxin + UDP -> dUDP + H2O + Oxidized thioredoxin | cytosol | 1.17.4.1 | - | -
phosphoadenylyl-sulfate reductase thioredoxin | 3 -Phosphoadenylyl sulfate + Reduced thioredoxin -> 2 H+ + Adenosine 3 5 -bisphosphate + Sulfite + Oxidized thioredoxin | cytosol | 1.8.4.8 | - | -
ribonucleoside-triphosphate reductase ATP | ATP + Reduced thioredoxin -> dATP + H2O + Oxidized thioredoxin | cytosol | 1.17.4.2 | - | -
ribonucleoside-triphosphate reductase GTP | GTP + Reduced thioredoxin -> dGTP + H2O + Oxidized thioredoxin | cytosol | 1.17.4.2 | - | -
ribonucleoside-triphosphate reductase CTP | CTP + Reduced thioredoxin -> dCTP + H2O + Oxidized thioredoxin | cytosol | 1.17.4.2 | - | -
ribonucleoside-triphosphate reductase UTP | Reduced thioredoxin + UTP -> dUTP + H2O + Oxidized thioredoxin | cytosol | 1.17.4.2 | - | -
cytidylate kinase CMP | ATP + CMP <-> ADP + CDP | cytosol | 2.7.4.14, 2.7.4.25 | - | -
coenzyme F430 precursor synthase 1 aminase | 2 ATP + dihydrosirohydrochlorin + 2 L-Glutamine + 2 H2O + nickel -> 2 ADP + coenzyme F390 precursor 1 + 2 L-Glutamate + 5 H+ + 2 Phosphate | cytosol | - | - | -
coenzyme F430 precursor synthase 2 reduction | coenzyme F390 precursor 1 + 2 H+ + Nicotinamide adenine dinucleotide - reduced -> coenzyme F430 precursor 2 + Nicotinamide adenine dinucleotide | cytosol | - | - | -
coenzyme F430 precursor synthase 3 reduction | coenzyme F430 precursor 2 + H+ + Nicotinamide adenine dinucleotide - reduced -> coenzyme f430 precursor 3 + Nicotinamide adenine dinucleotide | cytosol | - | - | -
coenzyme F430 precursor synthase 4 cyclization | coenzyme f430 precursor 3 -> 15 17-seco-F430-17-acid | cytosol | - | - | -
coenzyme F430 precursor synthase 5 cyclization | H+ + 15 17-seco-F430-17-acid -> coenzyme F430 + H2O | cytosol | - | - | -
carbamoyl-phosphate synthase glutamine-hydrolysing | 2 ATP + L-Glutamine + H2O + Bicarbonate -> 2 ADP + Carbamoyl phosphate + L-Glutamate + 2 H+ + Phosphate | cytosol | 6.3.5.5 | - | -
anthranilate synthase | chorismate + L-Glutamine -> Anthranilate + L-Glutamate + H+ + Pyruvate | cytosol | 4.1.3.27 | - | -
anthranilate phosphoribosyltransferase | Anthranilate + 5-Phospho-alpha-D-ribose 1-diphosphate -> Diphosphate + N- 5-Phospho-D-ribosyl anthranilate | cytosol | 2.4.2.18 | - | -
phosphoribosylanthranilate isomerase irreversible | N- 5-Phospho-D-ribosyl anthranilate -> 1- 2-Carboxyphenylamino -1-deoxy-D-ribulose 5-phosphate | cytosol | 5.3.1.24 | - | -
indole-3-glycerol-phosphate synthase | 1- 2-Carboxyphenylamino -1-deoxy-D-ribulose 5-phosphate + H+ -> C - 3-Indolyl -glycerol 3-phosphate + CO2 + H2O | cytosol | 4.1.1.48 | - | -
tryptophan synthase indoleglycerol phosphate | C - 3-Indolyl -glycerol 3-phosphate -> Glyceraldehyde 3-phosphate + Indole | cytosol | 4.1.2.8, 4.2.1.20 | - | -
phosphoenolpyruvate synthase | ATP + H2O + Pyruvate -> AMP + 2 H+ + Phosphoenolpyruvate + Phosphate | cytosol | 2.7.9.2 | - | -
pyruvate kinase | ADP + H+ + Phosphoenolpyruvate -> ATP + Pyruvate | cytosol | 2.7.1.40 | - | -
acetolactate synthase | H+ + 2 Pyruvate -> S -2-Acetolactate + CO2 | cytosol | 2.2.1.6 | - | -
acetolactate decarboxylase | S -2-Acetolactate + H+ -> R -Acetoin + CO2 | cytosol | 4.1.1.5 | - | -
ketol-acid reductoisomerase 2 3-dihydroxy-3-methylbutanoate | R -2 3-Dihydroxy-3-methylbutanoate + Nicotinamide adenine dinucleotide phosphate <-> S -2-Acetolactate + H+ + Nicotinamide adenine dinucleotide phosphate - reduced | cytosol | 1.1.1.383, 1.1.1.86 | - | -
pyruvate decarboxylase | H+ + Pyruvate -> Acetaldehyde + CO2 | cytosol | 4.1.1.1 | - | -
2-aceto-2-hydroxybutanoate synthase | 2-Oxobutanoate + H+ + Pyruvate -> S -2-Aceto-2-hydroxybutanoate + CO2 | cytosol | 2.2.1.6 | - | -
ketol-acid reductoisomerase 2-Acetolactate | S -2-Aceto-2-hydroxybutanoate + H+ + Nicotinamide adenine dinucleotide phosphate - reduced <-> R -2 3-Dihydroxy-3-methylpentanoate + Nicotinamide adenine dinucleotide phosphate | cytosol | 1.1.1.86 | - | -
Dihydroxy-acid dehydratase 2 3-dihydroxy-3-methylpentanoate | R -2 3-Dihydroxy-3-methylpentanoate -> S -3-Methyl-2-oxopentanoate + H2O | cytosol | 4.2.1.9 | - | -
pyruvate carboxylase | ATP + Bicarbonate + Pyruvate -> ADP + H+ + Oxaloacetate + Phosphate | cytosol | 6.4.1.1 | - | -
malate dehydrogenase other direction | H+ + Nicotinamide adenine dinucleotide - reduced + Oxaloacetate -> L-Malate + Nicotinamide adenine dinucleotide | cytosol | 1.1.1.299, 1.1.1.37 | - | - Closed in the default model.
malate dehydrogenase NADP+ | L-Malate + Nicotinamide adenine dinucleotide phosphate -> H+ + Nicotinamide adenine dinucleotide phosphate - reduced + Oxaloacetate | cytosol | 1.1.1.299, 1.1.1.82 | - | -
succinate-semialdehyde dehydrogenase NAD | H2O + Nicotinamide adenine dinucleotide + Succinic semialdehyde -> 2 H+ + Nicotinamide adenine dinucleotide - reduced + Succinate | cytosol | 1.2.1.16, 1.2.1.24 | - | -
succinate-semialdehyde dehydrogenase NADP | H2O + Nicotinamide adenine dinucleotide phosphate + Succinic semialdehyde -> 2 H+ + Nicotinamide adenine dinucleotide phosphate - reduced + Succinate | cytosol | 1.2.1.16, 1.2.1.79 | - | -
_histidinol-phosphatase | H2O + L-Histidinol phosphate -> L-Histidinol + Phosphate | cytosol | 3.1.3.15 | - | -
histidinol dehydrogenase | H2O + L-Histidinol + 2 Nicotinamide adenine dinucleotide -> 3 H+ + L-Histidine + 2 Nicotinamide adenine dinucleotide - reduced | cytosol | 1.1.1.23 | - | -
fructose-bisphosphate oxidase | D-Fructose 1 6-bisphosphate + Nicotinamide adenine dinucleotide -> 4-ketofructose 1 6-bisphosphate + H+ + Nicotinamide adenine dinucleotide - reduced | cytosol | - | - | -
4-ketofructose 1 6-bisphosphate phosphatase | 4-ketofructose 1 6-bisphosphate -> 4 5-diketo-6-deoxyfructose 1-phosphate + Phosphate | cytosol | - | - | -
6-deoxy-5-ketofructose 1-phosphate synthase | 4 5-diketo-6-deoxyfructose 1-phosphate + H+ + Nicotinamide adenine dinucleotide - reduced -> 6-deoxy-5-ketofructose 1-phosphate + Nicotinamide adenine dinucleotide | cytosol | - | - | -